Organism: Homo sapiens

Complexes listed under this subunit:
1. [this subunit] x2 [PDB; PDB:2qsq, PDB:2qst]

Subunit: CEACAM5